CREBBP: innate immunity interactions
Curated in InnateDB. Organism: Homo sapiens.

CREBBP physically associates with DUSP1 promoter (physical association; DUSP1 DNA). chromatin immunoprecipitation assay, epithelial cell of lung, lung adenocarcinoma cell line, PMID 21060794
CREBBP physically associates with IRF3 (physical association). anti bait coimmunoprecipitation, monocyte, peripheral blood, PMID 25002588
PCNA and ERCC5 physically associate with CREBBP (physical association). anti bait coimmunoprecipitation, fibroblast of lung, embryonic fibroblast cell line, PMID 22954786
VDR physically associates with CREBBP (physical association). pull down, PMID 10406465
VDR physically associates with NCOA3 (physical association). pull down, PMID 10406465